A compound

## Properties
- Formula: C6H10O6
- Exact mass: 178.0477
- Mol weight: 178.14

## Reactions
- 2-Deoxy-D-gluconate + NAD+ <=> this compound + NADH + H+ (R04049, EC 1.1.1.125)

This compound is 3-Dehydro-2-deoxy-D-gluconate.
KEGG compound C03926

## Cross-references
- PubChem: 6654
- NIKKAJI: J2.744.745G
